aminopropylcadaverine (Saccharomyces cerevisiae): relations recorded in KEGG
These relations were computed from reaction records, so a cited paper may support only one of the underlying steps.

aminopropylcadaverine is produced from S-adenosylmethioninamine; cadaverine.